canthaxanthin biosynthesis

Organisms with evidence: Adonis aestivalis
Source: PlantCyc 17.0

Steps:
1. β-carotene + an oxidized electron carrier => 3,4,3',4'-tetradehydro-β,β-carotene + a reduced two electron carrier (RXN-8194)
   enzyme: carotenoid 3,4-desaturase [Adonis aestivalis], encoded by Keto1; evidence: PMID 15659105. Note: The Adonis aestivalis gene Keto1 was isolated using a visual detection screen: a β-carotene-accumulating E. colistrain was transformed with an A. aestivalis flower cDNA library; colonies displaying an orange color, as opposed to a yellow coloration, were selected on the basis of their putative ability to form ketocarotenoids. Sequence similarity analysis of Adonis Keto1 matched the gene product to plant β-carotene 3-hydroxylases such as β-zeacarotene hydroxylase [multifunctional], rather than β-carotene 4-ketolases. That being said, when the enzyme was introduced into β-carotene-E. coli strains, the enzyme did not display either 4-ketolase or 3-hydroxylase activity. Instead, it was shown to lead to the production of a variety of compounds indicating that this enzyme most likely has 4-hydroxylase and 3,4-desaturase activities. Using this assay method, the major products obtained from β-carotene were neither echinenone nor canthaxanthin. Instead a variety of 3,4-didehydro- and 4-hydroxy-β-ring intermediates were detected. None of these compounds have been detected in the flowers of Adonis (or any other plants) leading the authors of this study to speculate that the bacterial system might provide a suboptimal proxy system for the events occurring in Adonis chromoplasts. They postulated that these intermediates might be the result of an aberrant or premature release from the Adonis enzymes and might, under normal in vivo conditions be short-lived intermediates. The dual enzymatic activity of Keto1 is thought to result in the formation of enol tautomers which would spontaneously tautomerize to their keto form as is shown in the canthaxanthin biosynthesis pathway. In vivo studies of the enzyme will finally determine whether the activities demonstrated in E. coli are also valid in vitro.
2. 3,4,3',4'-tetradehydro-β,β-carotene + H2O + an oxidized electron carrier => 3,4,3',4'-tetradehydroisozeaxanthin + a reduced two electron carrier (RXN-8195)
   enzyme: carotenoid 4-hydroxylase [Adonis aestivalis], encoded by Keto1; evidence: PMID 15659105. Note: The Adonis aestivalis gene Keto1 was isolated using a visual detection screen: a β-carotene-accumulating E. colistrain was transformed with an A. aestivalis flower cDNA library; colonies displaying an orange color, as opposed to a yellow coloration, were selected on the basis of their putative ability to form ketocarotenoids. Sequence similarity analysis of Adonis Keto1 matched the gene product to plant β-carotene 3-hydroxylases such as β-zeacarotene hydroxylase [multifunctional], rather than β-carotene 4-ketolases. That being said, when the enzyme was introduced into β-carotene-E. coli strains, the enzyme did not display either 4-ketolase or 3-hydroxylase activity. Instead, it was shown to lead to the production of a variety of compounds indicating that this enzyme most likely has 4-hydroxylase and 3,4-desaturase activities. Using this assay method, the major products obtained from β-carotene were neither echinenone nor canthaxanthin. Instead a variety of 3,4-didehydro- and 4-hydroxy-β-ring intermediates were detected. None of these compounds have been detected in the flowers of Adonis (or any other plants) leading the authors of this study to speculate that the bacterial system might provide a suboptimal proxy system for the events occurring in Adonis chromoplasts. They postulated that these intermediates might be the result of an aberrant or premature release from the Adonis enzymes and might, under normal in vivo conditions be short-lived intermediates. The dual enzymatic activity of Keto1 is thought to result in the formation of enol tautomers which would spontaneously tautomerize to their keto form as is shown in the canthaxanthin biosynthesis pathway. In vivo studies of the enzyme will finally determine whether the activities demonstrated in E. coli are also valid in vitro.
3. β-carotene + H2O + an oxidized electron carrier => isozeaxanthin + a reduced two electron carrier (RXN-8192)
   enzyme: carotenoid 4-hydroxylase [Adonis aestivalis], encoded by Keto1; evidence: PMID 15659105. Note: The Adonis aestivalis gene Keto1 was isolated using a visual detection screen: a β-carotene-accumulating E. colistrain was transformed with an A. aestivalis flower cDNA library; colonies displaying an orange color, as opposed to a yellow coloration, were selected on the basis of their putative ability to form ketocarotenoids. Sequence similarity analysis of Adonis Keto1 matched the gene product to plant β-carotene 3-hydroxylases such as β-zeacarotene hydroxylase [multifunctional], rather than β-carotene 4-ketolases. That being said, when the enzyme was introduced into β-carotene-E. coli strains, the enzyme did not display either 4-ketolase or 3-hydroxylase activity. Instead, it was shown to lead to the production of a variety of compounds indicating that this enzyme most likely has 4-hydroxylase and 3,4-desaturase activities. Using this assay method, the major products obtained from β-carotene were neither echinenone nor canthaxanthin. Instead a variety of 3,4-didehydro- and 4-hydroxy-β-ring intermediates were detected. None of these compounds have been detected in the flowers of Adonis (or any other plants) leading the authors of this study to speculate that the bacterial system might provide a suboptimal proxy system for the events occurring in Adonis chromoplasts. They postulated that these intermediates might be the result of an aberrant or premature release from the Adonis enzymes and might, under normal in vivo conditions be short-lived intermediates. The dual enzymatic activity of Keto1 is thought to result in the formation of enol tautomers which would spontaneously tautomerize to their keto form as is shown in the canthaxanthin biosynthesis pathway. In vivo studies of the enzyme will finally determine whether the activities demonstrated in E. coli are also valid in vitro.
4. isozeaxanthin + an oxidized electron carrier => 3,4,3',4'-tetradehydroisozeaxanthin + a reduced two electron carrier (RXN-8193)
   enzyme: carotenoid 3,4-desaturase [Adonis aestivalis], encoded by Keto1; evidence: PMID 15659105. Note: The Adonis aestivalis gene Keto1 was isolated using a visual detection screen: a β-carotene-accumulating E. colistrain was transformed with an A. aestivalis flower cDNA library; colonies displaying an orange color, as opposed to a yellow coloration, were selected on the basis of their putative ability to form ketocarotenoids. Sequence similarity analysis of Adonis Keto1 matched the gene product to plant β-carotene 3-hydroxylases such as β-zeacarotene hydroxylase [multifunctional], rather than β-carotene 4-ketolases. That being said, when the enzyme was introduced into β-carotene-E. coli strains, the enzyme did not display either 4-ketolase or 3-hydroxylase activity. Instead, it was shown to lead to the production of a variety of compounds indicating that this enzyme most likely has 4-hydroxylase and 3,4-desaturase activities. Using this assay method, the major products obtained from β-carotene were neither echinenone nor canthaxanthin. Instead a variety of 3,4-didehydro- and 4-hydroxy-β-ring intermediates were detected. None of these compounds have been detected in the flowers of Adonis (or any other plants) leading the authors of this study to speculate that the bacterial system might provide a suboptimal proxy system for the events occurring in Adonis chromoplasts. They postulated that these intermediates might be the result of an aberrant or premature release from the Adonis enzymes and might, under normal in vivo conditions be short-lived intermediates. The dual enzymatic activity of Keto1 is thought to result in the formation of enol tautomers which would spontaneously tautomerize to their keto form as is shown in the canthaxanthin biosynthesis pathway. In vivo studies of the enzyme will finally determine whether the activities demonstrated in E. coli are also valid in vitro.
5. 3,4,3',4'-tetradehydroisozeaxanthin => canthaxanthin (RXN-8196; spontaneous)
   follows step 2

Genes (1): Keto1

Identifier: PWY-5291
Pathway class: C40 Carotenoid Biosynthesis
Linked pathways: canthaxanthin -> astaxanthin biosynthesis (bacteria, fungi, algae); β-carotene -> superpathway of carotenoid biosynthesis in plants
Expected taxonomic range: Magnoliopsida
References: PMID 15659105, 9491309, 16431409

Summary:
General Information: Astaxanthin (3,3'-dihydroxy-4,4'-diketo-β,β-carotene) is the red ketocarotenoid. This pigment gives the orange-red color to the flesh of wild salmon and other fish [PMID 9491309]. The pigment is ingested by the animals through their feed and accumulates in their skin, muscle, exoskeleton and gonads. In the aquatic environment, astaxanthin (AX) is produced by microalgae which are consumed by zooplankton, insects or crustaceans, to be finally ingested by fish. Farmed fish and crustaceans which do not have access to the natural sources of AX have their feed supplemented with synthetic AX. Incidentally, canthaxanthin, an intermediate ketocarotenoid in the biosynthesis AX, is also used as a synthetic supplement for the pigmentation of farmed fish although AX is usually preferred to canthaxanthin due its higher color intensity achieved at similar concentration; AX is also thought to be deposited in the muscles more efficiently (probably the result of a better absorption through the digestive tract) although this observation might be species-dependent [PMID 10554206]. In addition to its relevance as a pigment, AX has many other important functions particularly in fish reproduction. Indeed, this compound was shown to be involved in acceleration of sexual maturity, increase in fertilization and egg survival, as well as a better embryo development of fish. That being said, AX is mostly known for its antioxidant properties, which have been reported to surpass even those of β-carotene or α-tocopherol. These properties have led to the initiation of a number of pre-clinical trials aiming to test the effectiveness of AX as an anticancer drug, its prevention of cardiovascular drugs or as a booster of the immune system (for more information, please see the recent review by [PMID 16431409]). The biosynthesis of astaxanthin mainly occurs in a number of bacteria (e.g. Mycobacterium lacticola and Agrobacterium aurantiacum), fungi (e.g. Xanthophyllomyces dendrorhous) and in a few unicellular algae (e.g. Haematococcus pluvialis) [PMID 16001255, 16431409]. In plants, astaxanthin is mostly only found in the Adonis sp. where it is found to accumulate in the flowers; very few other plants produce this compound. Astaxanthin presents three stereochemical isomers: two enantiomers ((3S,3'S)-astaxanthin and 3R,3'R-astaxanthin) and a meso form (3R,3'S-astaxanthin). The 3S,3'S form is the most abundant in nature. Synthetic astaxanthin consists of a racemic mixture of all three forms. Finally, astaxanthin can be found associated to a variety of other compounds: sterified in one or both of the hydroxyl groups with fatty acids (e.g. palmitic, oleic, estearic or linoleic), bound to proteins (carotenoproteins), or lipoproteins (carotenolipoproteins). About this pathway: The pathway leading to astaxanthin is Adonis sp. appears to be similar to that observed in other species (see astaxanthin biosynthesis (bacteria, fungi, algae)). Recent study of the enzymes catalyzing the formation of the C4 keto groups has however shown to function according to a mechanism different from that of the carotene 4-ketolases described for other organisms [PMID 8764486, 7750556, 9523693, 7733978, 7592436]. Indeed, whereas microbial enzymes appears to catalyze the reaction following a simple one-step mechanism marked by an absence of release of catalytic intermediates, the Adonis enzymes Keto1 and Keto2 appear to be bifunctional enzymes with 4-hydroxylase and 3,4-desaturase activities. It had been previously postulated that the formation of the C4-keto group occurred via the oxidation of 4-hydroxyls, based on the observation that carotenoids with 4-hydroxy-β-rings were found in large quantities in yellow-petalled Adonis flowers unable to produce ketocartenoids. Instead, it would appear that the dual activity of Adonis 'Keto' enzymes (4-hydroxylase/3,4-desaturase) leads to the formation of enol tautomers which spontaneously rearrange to form a more stable keto tautomer form (for example, the enol tautomer 3,4,3',4'-tetradehydroisozeaxanthin, reaches equilibrium with the keto tautomer canthaxanthin). To date, the activities of the Adonis Keto enzymes have only been assessed for the conversion of β-carotene to canthaxanthin [PMID 15659105]. It is however postulated that, in Adonis sp., all reaction leading to the formation of the C4-keto group of ketocarotenoids in the astaxanthin biosynthesis (bacteria, fungi, algae) pathway will be similar to that of canthaxanthin presented in this pathway. A number of other compounds with a single C4-keto groups (e.g. 3-hydroxyechinenone and 3'-hydroxyechinenone) also appear to be produced [PMID 15659105]. Important note: Although the 3,4-didehydro- and 4-hydroxy-β-ring intermediates are detected when the Adonis genes are expressed in E. coli, none of these compounds have been detected in the flowers of Adonis (or any other plants). The authors of the study have therefore postulated that the bacterial system might provide a suboptimal comparison system for the events occuring in Adonis chromoplasts. They postulated that these intermediates might be the result of an aberrant or premature release from the Adonis enzymes and might, under normal in vivo conditions be short-lived intermediates [PMID 15659105].
